MNXR186741: sphingosine N-acyltransferase

Reaction: Ceramides + CoA = Sphingoids + ACYL-COA
Not balanced or not checked.
Compounds:
- Ceramides (MNXM1106783; seedM:cpd26685), C4H7NO3*2, charge 0, SMILES [*]C(=O)N[C@@H](CO)[C@@H]([*])O
- CoA (MNXM727276; chebi:57287), C21H32N7O16P3S, charge -4, SMILES CC(C)(COP(=O)([O-])OP(=O)([O-])OC[C@H]1O[C@@H](N2C=NC3=C2N=CN=C3N)[C@H](O)[C@@H]1OP(=O)([O-])[O-])[C@@H](O)C(=O)NCCC(=O)NCCS
- Sphingoids (MNXM1364426; seedM:cpd28188), C3H9NO2*, charge 1, SMILES [*][C@@H](O)[C@@H]([NH3+])CO
- ACYL-COA (MNXM491059; seedM:cpd22234), C22H31N7O17P3S*, charge -4, SMILES [*]C(=O)SCCNC(=O)CCNC(=O)[C@H](O)C(C)(C)COP(=O)([O-])OP(=O)([O-])OC[C@H]1O[C@@H](N2C=NC3=C(N)N=CN=C32)[C@H](O)[C@@H]1OP(=O)([O-])[O-]
EC numbers: 2.3.1.24 (sphingosine N-acyltransferase)

The same reaction in each source database:
- ModelSEED rxn46200: ACYL-COA + Sphingoids = CoA + H+ + Ceramides
